Drug: Nerandomilast (JAN/USAN/INN)
KEGG drug D12975
Also called: Jascayd (TN)

Properties:
Formula: C20H25ClN6O2S
Exact mass: 448.1448
Mol weight: 448.97

Efficacy:
Antifibrotic, Anti-inflammatory, Phosphodiesterase IV inhibitor

Diseases:
Idiopathic pulmonary fibrosis

Targets:
PDE4B

Pathways of the targets:
cAMP signaling pathway (hsa04024)
Parathyroid hormone synthesis, secretion and action (hsa04928)

Metabolism:
Enzyme: CYP3A; UGT

Class:
Metabolizing enzyme substrate
DG01633  CYP3A/CYP3A4 substrate
DG02924  UGT substrate

Classification:
Anatomical Therapeutic Chemical (ATC) classification > L ANTINEOPLASTIC AND IMMUNOMODULATING AGENTS > L04 IMMUNOSUPPRESSANTS > L04A IMMUNOSUPPRESSANTS > L04AA Selective immunosuppressants > L04AA61 Nerandomilast
Drug groups > Metabolizing enzyme substrate > DG01633  CYP3A/CYP3A4 substrate
Drug groups > Metabolizing enzyme substrate > DG02924  UGT substrate
Target-based classification of drugs > Enzymes > Hydrolases (EC3) > Phosphodiesterases > PDE4B
New drug approvals in the USA [br08319.html] > New molecular entities and new therapeutic biological products
New drug approvals in the USA, Europe and Japan [br08328.html] > Approval dates by FDA, EMA and PMDA
Drug metabolizing enzymes and transporters [br08309.html] > Drug metabolizing enzymes

Comment:
Treatment of progressive fibrosing interstitial lung diseases (PF-ILD), also known as progressive pulmonary fibrosis (PPF), including idiopathic pulmonary fibrosis (IPF)
ATC code: L04AA61
Product: D12975<US>

Cross-references:
CAS: 1423719-30-5
PubChem: 504099491
